MNXR144862: phospholipase B (phosphatidylinositol), yeast-specific (extracellular)

Reaction: 4 decanoate (MNXM1043) + 54 hexadecanoate (MNXM108) + 18 octadecadienoate (n-C18:2) (MNXM146422) + 100 sn-glycero-3-phospho-1D-myo-inositol (MNXM1517) + 10 octadecanoate (MNXM236) + 20 tetradecanoate (MNXM314) + 12 dodecanoate (MNXM402) + 48 octadecenoate (MNXM65309) + 34 hexadecenoate (MNXM900) = 1-Phosphatidyl-myo-inositol (MNXM730340) + 200 H2O (WATER)
Not balanced or not checked.

The same reaction in each source database:
- ModelSEED rxn13381 (phospholipase B (phosphatidylinositol), yeast-specific (extracellular); PLBP1I_SCe; phospholipase B (phosphatidylinositol), yeast-specific): H2O + 0.005 1-Phosphatidyl-myo-inositol = 0.27 Palmitate + 0.5 sn-glycero-3-Phospho-1-inositol + 0.05 ocdca + 0.02 Decanoate + 0.06 ddca + 0.1 Myristic acid + 0.17 hexadecenoate + 0.24 octadecenoate + 0.09 octadecadienoate (n-C18:2)
